Category: THAP finger
Organism: Homo sapiens
Source: Lambert2018, binding domain

Members (12):
1. THAP1, THAP10, THAP11, THAP12, THAP2, THAP3, THAP4, THAP5, THAP6, THAP7, THAP8, THAP9